Pathway figure: Proposed model depicting the process underlying TOD-dependent muscle regeneration
Paper: Immunomodulatory role of the stem cell circadian clock in muscle repair. Pei Zhu, et al. Sci Adv. 2025 Mar 07;11(10). PMC11881903, F7
Automatic matches of the figure's words to Homo sapiens gene names (unchecked): PARP1, CCL3, CCL2

Caption: Schematic depicting the process underlying TOD-dependent muscle regeneration. Following injury, skeletal muscle experiences passive hypoxia, triggering enhanced anaerobic glycolysis in SCs. The regeneration of cytoplasmic NAD+ during this process acts as a substrate as activated PARP1, which then activates NF-κB through the phosphorylation of the p65 subunit at serine-536. This activation further promotes the expression of immunomodulator genes (e.g., Ccl2), aligning with a peak in neutrophil infiltration into the wounded site. This synchronization facilitates interactions between SCs and neutrophils, reciprocally enhancing SC proliferation and muscle repair efficiency. Given that the glycolysis pathway is regulated by the circadian clock, this signaling cascade contributes to variations in muscle repair efficacy depending on the TOD
